Inflammatory Genes (Translation of Inflammatory Genes)
Signalling relations curated in SPIKE. Organism: Homo sapiens.
Translation of Inflammatory Genes

Upstream: GAIT complex inhibits (-) Inflammatory Genes by transcription regulation [Mukhopadhyay 2009, PMID 19535251]